RTCB: pathway-derived functional interactions
Reactome functional interaction network. Organism: Homo sapiens.

RTCB is functionally linked, without direction, to [same complex] C2ORF49, DDX1, FAM98B, RTRAF, ZBTB8OS.